Curated chemical-gene interactions, Comparative Toxicogenomics Database
Organism: Mus musculus

Interactions in context:
- the compound inhibits the reaction [AGT protein results in increased metabolism of and results in increased abundance of Arachidonic Acid] (PMID 16257180)
- the compound inhibits the reaction [Tetradecanoylphorbol Acetate results in increased expression of IL1A mRNA] (PMID 8435107)

Effects on cell and tissue processes:
- the compound inhibits the reaction [Adenosine Triphosphate results in increased apoptotic process], in Peritoneal Cavity, Macrophages, Cells, Cultured (PMID 18984060)
- the compound results in increased apoptotic process, in NIH 3T3 Cells (PMID 8844727)
- [ABCB1 gene mutant form results in decreased transepithelial transport] which results in decreased transport of and results in increased abundance of the compound, in Blood-Brain Barrier (PMID 16581945)

Compound: Quinacrine (MeSH D011796)
